Enzyme: ferroxidase
EC 1.16.3.1
Class: Oxidoreductases > Oxidizing metal ions > With oxygen as acceptor
Systematic name: Fe(II):oxygen oxidoreductase
Also called: ceruloplasmin; caeruloplasmin; ferroxidase I; iron oxidase; iron(II):oxygen oxidoreductase; ferro:O2 oxidoreductase; iron II:oxygen oxidoreductase; hephaestin; HEPH

[Reaction]
* 4 Fe(II) + 4 H+ + O2 = 4 Fe(III) + 2 H2O

[Reactions in KEGG]
* Oxygen + 4 Fe2+ + 4 H+ <=> 4 Fe3+ + 2 H2O (R00078)

[Substrates]
* Fe(II); H+; O2

[Products]
* Fe(III); H2O

[Pathways]
* Porphyrin metabolism (map00860)

[Comment]
* The enzyme in blood plasma (ceruloplasmin) belongs to the family of multicopper oxidases. In humans it accounts for 95% of plasma copper. It oxidizes Fe(II) to Fe(III), which allows the subsequent incorporation of the latter into proteins such as apotransferrin and lactoferrin. An enzyme from iron oxidizing bacterium strain TI-1 contains heme a.

[Orthologs]
* ferritin heavy chain (FTH1, K00522): human FTH1, FTMT; Arabidopsis FER4, FER2, FER3, FER1
* ferritin, mitochondrial (FTMT, K18495): human FTMT
* multicopper oxidase (mmcO, K22552)
* bacterioferritin B (bfrB, K22336)
* hephaestin (HEPH, K14735): human HEPHL1, HEPH
* ceruloplasmin (CP, K13624): human CP
* bacterioferritin (bfr, K03594): E. coli bfr
* frataxin (FXN, K19054): human FXN; budding yeast YFH1; Arabidopsis FH

[History]
* EC 1.16.3.1 created 1972, modified 2011

[References]
* Osaki S. Kinetic studies of ferrous ion oxidation with crystalline human ferroxidase (ceruloplasmin). J Biol Chem 241:5053-9 (1966) PMID:5925868
* Osaki S and Walaas O. Kinetic studies of ferrous ion oxidation with crystalline human ferroxidase. II. Rate constants at various steps and formation of a possible enzyme-substrate complex. J Biol Chem 242:2653-7 (1967) PMID:6027241
* Lindley PF Card G Zaitseva I Zaitsev V Reinhammar B SelinLindgren E and Yoshida K. An X-ray structural study of human ceruloplasmin in relation to ferroxidase activity. J Biol Inorg Chem 2:454-463 (1997)
* Takai M et al. A new iron oxidase from a moderately thermophilic iron oxidizing bacterium strain TI-1. Eur J Biochem 268:1653-8 (2001) PMID:11248684
* Chen H et al. Hephaestin is a ferroxidase that maintains partial activity in sex-linked anemia mice. Blood 103:3933-9 (2004) PMID:14751926
